Transcriptional Regulation of the IGF Signaling Pathway by Amino Acids and Insulin-Like Growth Factors during Myogenesis in Atlantic Salmon
Transcriptional Regulation of the IGF Signaling Pathway by Amino Acids and Insulin-Like Growth Factors during Myogenesis in Atlantic Salmon. Neil I. Bower, et al. PLoS One. 2010;5(6):e11100. PMC2885424, F7

The model shows amino acid and IGF stimulation of transcription leading to the activation of the myogenic program in Atlantic salmon. It should be noted that we have not measured protein levels, protein activity or protein phosphorylation, so unconfirmed target proteins are indicated by a question mark. Amino acids stimulate IGFBP-5.1, IGFBP-5.2, IGF-I and II expression, which, when translated and secreted from the cell, are able to stimulate the PI3K/AKT/mTOR pathway leading to a positive feedback loop resulting in the synergistically enhanced expression of IGF-I, IGFBP-5.2 and IGFBP-4. When amino acids are absent, endocrine and paracrine production of IGF-I and II stimulate IGFBP-6, which could serve as a mechanism to sequester available IGFs and thereby inhibit any positive feedback loops.

Text mining of the figure suggests these Homo sapiens genes: IGF1R, IRS1, MAP4K3, MTOR, IGFBP6
Text mining of the figure suggests these Mus musculus genes: Igf1r, Irs1, Map4k3, Mtor
